Organism: Burkholderia ambifaria (strain MC40-6)

Sub-pathway: (S)-tetrahydrodipicolinate from L-aspartate
Step 4 of 4: 4-hydroxy-tetrahydrodipicolinate reductase, gene dapB (BamMC406_0572), UniProt B1YT08, EC 1.17.1.8
  (S)-2,3,4,5-tetrahydrodipicolinate + NAD(+) + H2O = (2S,4S)-4-hydroxy-2,3,4,5-tetrahydrodipicolinate + NADH + H(+) [RHEA:35323]
  (S)-2,3,4,5-tetrahydrodipicolinate + NADP(+) + H2O = (2S,4S)-4-hydroxy-2,3,4,5-tetrahydrodipicolinate + NADPH + H(+) [RHEA:35331]
  Location: Cytoplasm
  Evidence for the pathway: by sequence model

Sub-pathway: LL-2,6-diaminopimelate from (S)-tetrahydrodipicolinate (succinylase route)
Step 1 of 3: 2,3,4,5-tetrahydropyridine-2,6-dicarboxylate N-succinyltransferase, gene dapD (BamMC406_1931), UniProt B1YSH7, EC 2.3.1.117
  (S)-2,3,4,5-tetrahydrodipicolinate + succinyl-CoA + H2O = (S)-2-succinylamino-6-oxoheptanedioate + CoA [RHEA:17325]
  Location: Cytoplasm
  Evidence for the pathway: by sequence model
Step 3 of 3: Succinyl-diaminopimelate desuccinylase, gene dapE (BamMC406_1933), UniProt B1YSH9, EC 3.5.1.18
  N-succinyl-(2S,6S)-2,6-diaminopimelate + H2O = (2S,6S)-2,6-diaminopimelate + succinate [RHEA:22608]
  Cofactors: Zn(2+), Co(2+)
  Function: Catalyzes the hydrolysis of N-succinyl-L,L-diaminopimelic acid (SDAP), forming succinate and LL-2,6-diaminopimelate (DAP), an intermediate involved in the bacterial biosynthesis of lysine and meso-diaminopimelic acid, an essential component of bacterial cell walls.
  Evidence for the pathway: by sequence model

Pathway: L-lysine biosynthesis via DAP pathway (amino-acid biosynthesis) in Burkholderia ambifaria (strain MC40-6).
